Notch-targeting therapeutic approaches in TNBCs
Notch Signaling Activation as a Hallmark for Triple-Negative Breast Cancer Subtype. M. V. Giuli, et al. J Oncol. 2019;2019:8707053. PMC6657611, F2

Notch-targeting therapeutic approaches in TNBCs. (a) The canonical Notch signaling pathway: ligand binding promotes sequential cleavages of the Notch receptors (Notch1-4) by ADAM enzyme and γ-secretase complex, resulting in the release of NICD, which translocates in the nucleus, interacts with transcriptional regulators to transcriptionally activate the canonical Notch target genes (ON), thus leading to the regulation of TNBC growth and progression. (b) Notch inhibitors with lower or absent selectivity, respectively, include mAbs targeting the Notch ligands and GSIs. (1) mAbs against Notch ligands prevent ligand-receptor interaction and the subsequent Notch cleavages, preventing Notch signaling triggering. Little is known about the specific Notch-ligand relationship in TNBC; thus further studies are needed to consider ligand blocking as a potential alternative selective approach in TNBC treatment. (2) GSIs act as pan-Notch inhibitors since they prevent the cleavage of all Notch receptors, thus avoiding the release of any NICD. This unselective mechanism of action is strongly correlated with a high intestinal toxicity in patients, which significantly impairs their clinical use. (3) Lower doses of GSIs used in combination with chemotherapeutic drugs result in improved clinical outcome and less toxicity, which however must be overcome. (c) A higher selectivity can be obtained by using monoclonal antibodies directed against the extracellular domain of a specific Notch receptor (1): mAbs mask the cleavage domain of ADAM, thus preventing the binding of this enzyme and the subsequent γ-secretase cleavage. The final effect will depend on the specific block of the single Notch receptor, also used in combination with chemotherapeutic drugs (2). Several studies detailed in the text have suggested that a greater selectivity in the Notch inhibition approach for TNBCs treatment is strongly correlated with a higher probability of success in favoring tumor regression, associated with less toxicity and therefore with a potential better prognosis of TNBC-bearing patients. Abbreviations. ADAM: a disintegrin and metalloproteinase; CSL: CBF1/Su(H)/Lag-1; CoA: coactivator; CoR: corepressor; GSIs: γ-secretase inhibitors; mAb: monoclonal antibody; MAML1: mastermind-like 1; NECD: Notch extracellular domain; NICD: Notch intracellular domain; NTM: Notch transmembrane; PM: plasmatic membrane.

Possible Homo sapiens genes, matched automatically to the figure's text: NOTCH4, NOTCH2, NOTCH1, NOTCH3, NTM
Possible Mus musculus genes, matched automatically to the figure's text: Notch4, Notch2, Notch1, Notch3, Ntm
